L-amino acid,NADPH:oxygen oxidoreductase (N-hydroxylating)
KEGG reaction R01260

## Equation
L-Amino acid + Oxygen + NADPH <=> N-Hydroxy-amino acid + NADP+ + H2O

## Compounds
* H2O (C00001, H2O)
* NADPH (C00005, C21H30N7O17P3)
* NADP+ (C00006, C21H29N7O17P3)
* Oxygen (C00007, O2)
* L-Amino acid (C00151, C2H4NO2R)
* N-Hydroxy-amino acid (C05710, C2H4NO3R)

## Substrate-product pairs
* NADPH / NADP+ (RC00001)
* L-Amino acid / N-Hydroxy-amino acid (RC00365)

## Enzymes
* (EC 1.14.13.-)

## Comment
* general reaction
* requiring P-450 reductase (ec 1.6.2.4)
